Raltegravir
Type: chemical
Organism: Homo sapiens
Identifier: CID:54671008

Targets:
Raltegravir (chemical) down-regulates the activity of UGT1A1 by chemical inhibition. PMID 21030469